Reaction class: S0-S0:*-C0:*-*
KEGG reaction class RC03191 (atom-type changes at the reaction centre, the different atoms and the matched atoms)

[Substrate-product pairs]
* Hydrogen sulfide / Carbonyl sulfide
* Hydrogen sulfide / Carbon disulfide

[Reactions]
* Carbon disulfide + H2O <=> Carbonyl sulfide + Hydrogen sulfide (R10534)
* Carbonyl sulfide + H2O <=> CO2 + Hydrogen sulfide (R10535)
* Carbon disulfide + 2 H2O <=> CO2 + 2 Hydrogen sulfide (R10538)

[Orthologs]
* carbon disulfide hydrolase [EC:3.13.1.5] (K20499)
